UDP-3-O-acylglucosamine N-acyltransferase (gene LPXD, UniProt A7ZD79, HMDBP13753)

Organism: Campylobacter concisus 13826
EC: 2.3.1.191
Specific function: Catalyzes the N-acylation of UDP-3-O-acylglucosamine using 3-hydroxyacyl-ACP as the acyl donor. Is involved in the biosynthesis of lipid A, a phosphorylated glycolipid that anchors the lipopolysaccharide to the outer membrane of the cell.
Domains: Hexapep; (PF00132), LpxD (PF04613)

Pathways:
Lipopolysaccharide biosynthesis (map00540); LPS lipid A biosynthesis

Associated metabolites:
Lipopolysaccharide

Gene Ontology:
Biological process: lipid A biosynthetic process
Molecular function: N-acyltransferase activity